MNXR122464: xanthine dehydrogenase

Reaction: NADH + H(+) + 6,8-dihydroxypurine = hypoxanthine + NAD(+) + H2O
Mass and charge balanced.
EC numbers: 1.17.1.4 (xanthine dehydrogenase)

The same reaction in each source database:
- MetaCyc RXN-8751: hypoxanthine + H2O + NAD+ <=> 6,8-dihydroxypurine + NADH + H+
